Organism: Homo sapiens

Regulation collected from pathway and interaction resources:
1. AR (Androgen receptor) regulates transcription of [this gene product] [HTRIdb; PMID 20610535]

Intercellular roles and location: cell surface, intracellular, transmembrane

Target: GSG1
Identifier: Q2KHT4
Protein name: Germ cell-specific gene 1 protein